Organism: Metallosphaera sedula (strain ATCC 51363 / DSM 5348 / JCM 9185 / NBRC 15509 / TH2)

Sub-pathway: FMN from riboflavin (CTP route)
Step 1 of 1: Riboflavin kinase, gene ribK (Msed_1737), UniProt A4YHJ0, EC 2.7.1.161
  riboflavin + CTP = CDP + FMN + H(+) [RHEA:25021]
  Cofactors: Mg(2+)

Pathway: FMN biosynthesis (cofactor biosynthesis) in Metallosphaera sedula (strain ATCC 51363 / DSM 5348 / JCM 9185 / NBRC 15509 / TH2).
